SynGO synapse annotation of Tsc2
GO-CAM causal activity model. Organism: Mus musculus.
Rationale: The supplemental table S1 contains 1264 proteins identified in the PSD preparation (Synaptic junctional protein preparation).. Experimental description: Briefly adult mouse brains (2-16 months, 20 animals, 10 g wet weight) were homogenized ... p. 915
Gene products: Tsc2

Annotated activities:
1. activity of Tsc2 [PMID 16452087]
   occurs in: synapse (part of brain) [PMID 16452087]